A drug group

Class
Metabolizing enzyme substrate
DG02924  UGT substrate

This drug group is UGT1A3 substrate.
KEGG drug group DG03184

Members
D10459  Empagliflozin (JAN/USAN/INN)  <JP/US>
D09994  Selexipag (JAN/USAN/INN)  <JP/US>
D01966  Ezetimibe (JAN/USP/INN)  <JP/US>
D11000  Vamorolone (USAN/INN)  <US>
Selumetinib
D09666  Selumetinib (USAN/INN)
D10024  Selumetinib sulfate (JAN/USAN)  <JP/US>
D03669  Deferasirox (JAN/USAN/INN)  <JP/US>
Imlunestrant
D12216  Imlunestrant (USAN)
D12217  Imlunestrant tosylate (USAN); Imlunestrant tosilate (JAN)  <JP/US>
